Caption: A. Y265C Pol β promotes deletion during joining of the V and D fragments. This cartoon depicts joining of the V to the D fragment. After the Rag proteins cleave the DNA, hairpins form. Artemis nicks the hairpins which sometime results in a substrate with DNA gaps. WT Pol β or other × family polymerases fill the gaps. However, in the presence of the slow Y265C Pol β polymerase, gaps are filled inefficiently, which can result in nuclease activity leading to deletions and shortening of the CDR3 junction. B. Y265C permits highly error-prone SHM resulting in autoimmunity. After deamination of cytosine by AID, replication can occur resulting in transitions. Alternatively, the mismatch repair pathway can bind to the U:G mismatch and recruit Exo 1, resulting in mutations at A:T base pairs. A third possibility is that APE1 incises the DNA at the AP site, resulting in a single nucleotide gap that is normally filled in by Pol β. However, in the presence of Y265C Pol β the gap is filled inefficiently or not at all, leading to translesion synthesis and increased mutagenesis.
Paper: Mutation of POL B Causes Lupus in Mice. Alireza G. Senejani, et al. Cell Rep. ;6(1):1-8. PMC3916967, F6a
Pathway figure: Mutation of POL B Causes Lupus in Mice
